Organism: Arabidopsis thaliana

Receptors in cell-cell communication lists:
AT1G72180: listed by PlantPhoneDB; from literature
XIP1: listed by PlantPhoneDB; from literature

Ligand: AT1G59835